Regulon: CJA_2253 regulon
Species: Cellvibrio japonicus Ueda107
Database: RegPrecise 3
Biological process: Alkanesulfonates utilization
Regulator family: GntR/Others
Regulator locus tag: CJA_2253
Regulog: CJA_2253 - Oceanospirillales/Alteromonadales
Regulator type: Transcription factor
Size: 8 genes in 1 operons
Method: comparative genomics reconstruction; positions are relative to the first gene's start codon

Regulated operons:
Operon CJA_2253-PA2298-PA2297-PA2296-PA2295-PA2294-PA2293-PA2292
  Site: ACTTGTTATAACAAGT at -43 (score 6.4)
  CJA_2253: Putative alkanesulfonate metabolism utilization regulator, GntR family
  PA2298 (CJA_2254): Putative reductase (alkanesulfonate metabolism)
  PA2297 (CJA_2255): Probable ferredoxin
  PA2296 (CJA_2256): Alkanesulfonates ABC transporter, substrate-binding protein
  PA2295 (CJA_2257): Alkanesulfonates ABC transporter, permease protein
  PA2294 (CJA_2258): Alkanesulfonates ABC transporter, ATPase component
  PA2293 (CJA_2259): FOG: HEAT repeat protein
  PA2292 (CJA_2260): hypothetical protein
